Pathway: protein ubiquitination
Organism: Xenopus tropicalis (Western clawed frog) (Silurana tropicalis) (part 1 of 2)

Class: Protein modification

Member: Anaphase-promoting complex subunit 13, gene anapc13, UniProt Q28IW8
  Location: Nucleus
  Function: Component of the anaphase promoting complex/cyclosome (APC/C), a cell cycle-regulated E3 ubiquitin ligase that controls progression through mitosis and the G1 phase of the cell cycle. The APC/C complex acts by mediating ubiquitination and subsequent degradation of target proteins: it mainly mediates the formation of 'Lys-11'-linked polyubiquitin chains and, to a lower extent, the formation of 'Lys-48'- and 'Lys-63'-linked polyubiquitin chains. The APC/C complex catalyzes assembly of branched 'Lys-11'-/'Lys-48'-linked branched ubiquitin chains on target proteins.
  Evidence for the pathway: by similarity
Member: Anaphase-promoting complex subunit 15, gene anapc15, UniProt A9JSB3
  Function: Component of the anaphase promoting complex/cyclosome (APC/C), a cell cycle-regulated E3 ubiquitin ligase that controls progression through mitosis and the G1 phase of the cell cycle. The APC/C complex catalyzes assembly of branched 'Lys-11'-/'Lys-48'-linked branched ubiquitin chains on target proteins.
  Evidence for the pathway: by similarity
Member: Anaphase-promoting complex subunit 16, gene anapc16, UniProt Q6DJQ9
  Location: Cytoplasm. Nucleus. Chromosome, centromere, kinetochore
  Function: Component of the anaphase promoting complex/cyclosome (APC/C), a cell cycle-regulated E3 ubiquitin ligase that controls progression through mitosis and the G1 phase of the cell cycle. The APC/C complex acts by mediating ubiquitination and subsequent degradation of target proteins: it mainly mediates the formation of 'Lys-11'-linked polyubiquitin chains and, to a lower extent, the formation of 'Lys-48'- and 'Lys-63'-linked polyubiquitin chains. The APC/C complex catalyzes assembly of branched 'Lys-11'-/'Lys-48'-linked branched ubiquitin chains on target proteins.
  Evidence for the pathway: by similarity
Member: E3 ubiquitin-protein ligase arih1, gene arih1, UniProt B1H1E4, EC 2.3.2.31
  [E2 ubiquitin-conjugating enzyme]-S-ubiquitinyl-L-cysteine + [acceptor protein]-L-lysine = [E2 ubiquitin-conjugating enzyme]-L-cysteine + [acceptor protein]-N(6)-ubiquitinyl-L-lysine.
  Regulation: Autoinhibited by the ariadne domain, which masks the second RING-type zinc finger that contains the active site and inhibits the E3 activity. Inhibition is relieved upon binding to neddylated cullin-RING ubiquitin ligase complexes, which activate the E3 ligase activity of ARIH1.
  Location: Cytoplasm. Nucleus
  Function: E3 ubiquitin-protein ligase, which catalyzes ubiquitination of target proteins together with ubiquitin-conjugating enzyme E2 ube2l3. Acts as an atypical E3 ubiquitin-protein ligase by working together with cullin-RING ubiquitin ligase (CRL) complexes and initiating ubiquitination of CRL substrates: associates with CRL complexes and specifically mediates addition of the first ubiquitin on CRLs targets. The initial ubiquitin is then elongated. E3 ubiquitin-protein ligase activity is activated upon binding to neddylated cullin-RING ubiquitin ligase complexes. ARIH1 is also able to catalyze ubiquitination of serine and threonine residues on target proteins via oxyester linkages, as well as ubiquitination of the 6-hydroxy group N-acetylglucosamine (GlcNAc) residue carbohydrates.
  Evidence for the pathway: by similarity
Member: E3 ubiquitin-protein ligase CBL-B, gene cblb, UniProt Q6DFR2, EC 2.3.2.27
  S-ubiquitinyl-[E2 ubiquitin-conjugating enzyme]-L-cysteine + [acceptor protein]-L-lysine = [E2 ubiquitin-conjugating enzyme]-L-cysteine + N(6)-ubiquitinyl-[acceptor protein]-L-lysine.
  Location: Cytoplasm
  Function: E3 ubiquitin-protein ligase which accepts ubiquitin from specific E2 ubiquitin-conjugating enzymes, and transfers it to substrates, generally promoting their degradation by the proteasome.
Member: E3 ubiquitin-protein ligase CHFR, gene chfr, UniProt Q6P256, EC 2.3.2.27
  S-ubiquitinyl-[E2 ubiquitin-conjugating enzyme]-L-cysteine + [acceptor protein]-L-lysine = [E2 ubiquitin-conjugating enzyme]-L-cysteine + N(6)-ubiquitinyl-[acceptor protein]-L-lysine.
  Location: Nucleus, PML body
Member: Protein cereblon, gene crbn, UniProt Q640S2
  Location: Cytoplasm. Nucleus
  Function: Substrate recognition component of a DCX (DDB1-CUL4-X-box) E3 protein ligase complex that mediates the ubiquitination and subsequent proteasomal degradation of target proteins, such as MEIS2 (Probable). Normal degradation of key regulatory proteins is required for normal limb outgrowth and expression of the fibroblast growth factor FGF8. Maintains presynaptic glutamate release and consequently cognitive functions, such as memory and learning, by negatively regulating large-conductance calcium-activated potassium (BK) channels in excitatory neurons. Likely to function by regulating the assembly and neuronal surface expression of BK channels via its interaction with KCNT1 (By similarity). May also be involved in regulating anxiety-like behaviors via a BK channel-independent mechanism (By similarity).
  Evidence for the pathway: by similarity
Member: Cullin-3, gene cul3, UniProt A4IHP4
  Location: Nucleus
  Function: Probable core component of cullin-based SCF-like E3 ubiquitin-protein ligase complexes which mediate the ubiquitination and subsequent proteasomal degradation of target proteins (By similarity). The E3 ubiquitin-protein ligase activity of the complex is dependent on the neddylation of the cullin subunit (By similarity). Involved in ER-Golgi transport by regulating the size of COPII coats, thereby playing a key role in collagen export, which is required for embryonic stem (ES) cells division (By similarity). May play a role in the regulation of mittotic entry via ubiquitination of aurka (By similarity).
Member: DDB1- and CUL4-associated factor 10, gene dcaf10, UniProt Q5FW06
  Function: May function as a substrate receptor for CUL4-DDB1 E3 ubiquitin-protein ligase complex.
Member: DDB1- and CUL4-associated factor 12, gene dcaf12, UniProt Q6P809
  Location: Cytoplasm. Cytoplasm, cytoskeleton, microtubule organizing center, centrosome. Nucleus
  Function: Substrate-recognition component of a DCX (DDB1-CUL4-X-box) E3 ubiquitin-protein ligase complex of the DesCEND (destruction via C-end degrons) pathway, which recognizes a C-degron located at the extreme C terminus of target proteins, leading to their ubiquitination and degradation. The C-degron recognized by the DesCEND pathway is usually a motif of less than ten residues and can be present in full-length proteins, truncated proteins or proteolytically cleaved forms. The DCX(DCAF12) complex specifically recognizes proteins with a diglutamate (Glu-Glu) at the C-terminus leading to their ubiquitination and degradation. Also directly recognizes the C-terminal glutamate-leucine (Glu-Leu) degron as an alternative degron in proteins leading to their ubiquitination and degradation.
  Evidence for the pathway: by similarity
Member: DDB1- and CUL4-associated factor 13, gene dcaf13, UniProt Q6NVS5
  Location: Nucleus, nucleolus
  Function: Part of the small subunit (SSU) processome, first precursor of the small eukaryotic ribosomal subunit. During the assembly of the SSU processome in the nucleolus, many ribosome biogenesis factors, an RNA chaperone and ribosomal proteins associate with the nascent pre-rRNA and work in concert to generate RNA folding, modifications, rearrangements and cleavage as well as targeted degradation of pre-ribosomal RNA by the RNA exosome.
  Function: Substrate-recognition component of a DCX (DDB1-CUL4-X-box) E3 ubiquitin-protein ligase complex.
Member: DET1- and DDB1-associated protein 1, gene dda1, UniProt Q5BL73
  Function: Functions as a component of numerous distinct DCX (DDB1-CUL4-X-box) E3 ubiquitin-protein ligase complexes which mediate the ubiquitination and subsequent proteasomal degradation of target proteins. In the DCX complexes, acts as a scaffolding subunit required to stabilize the complex.
  Evidence for the pathway: by similarity
Member: DNA damage-binding protein 2, gene ddb2, UniProt Q66JG1
  Location: Nucleus. Chromosome
  Function: Protein, which is both involved in DNA repair and protein ubiquitination, as part of the UV-DDB complex and DCX (DDB1-CUL4-X-box) complexes, respectively. Core component of the UV-DDB complex (UV-damaged DNA-binding protein complex), a complex that recognizes UV-induced DNA damage and recruit proteins of the nucleotide excision repair pathway (the NER pathway) to initiate DNA repair. The UV-DDB complex preferentially binds to cyclobutane pyrimidine dimers (CPD), 6-4 photoproducts (6-4 PP), apurinic sites and short mismatches. Also functions as the substrate recognition module for the DCX (DDB2-CUL4-X-box) E3 ubiquitin-protein ligase complex DDB2-CUL4-ROC1 (also known as CUL4-DDB-ROC1 and CUL4-DDB-RBX1). The DDB2-CUL4-ROC1 complex may ubiquitinate histone H2A, histone H3 and histone H4 at sites of UV-induced DNA damage. The ubiquitination of histones may facilitate their removal from the nucleosome and promote subsequent DNA repair.
Member: Denticleless protein homolog, gene dtl, UniProt Q6P1W0
  Location: Nucleus. Cytoplasm, cytoskeleton, microtubule organizing center, centrosome. Chromosome
  Function: Substrate-specific adapter of a DCX (DDB1-CUL4-X-box) E3 ubiquitin-protein ligase complex required for cell cycle control, DNA damage response and translesion DNA synthesis. The DCX(DTL) complex, also named CRL4(CDT2) complex, mediates the polyubiquitination and subsequent degradation of CDT1, CDKN1A/p21(CIP1), KMT5A and SDE2. CDT1 degradation in response to DNA damage is necessary to ensure proper cell cycle regulation of DNA replication. CDKN1A/p21(CIP1) degradation during S phase or following UV irradiation is essential to control replication licensing. KMT5A degradation is also important for a proper regulation of mechanisms such as TGF-beta signaling, cell cycle progression, DNA repair and cell migration. Most substrates require their interaction with PCNA for their polyubiquitination: substrates interact with PCNA via their PIP-box, and those containing the 'K+4' motif in the PIP box, recruit the DCX(DTL) complex, leading to their degradation. In undamaged proliferating cells, the DCX(DTL) complex also promotes the 'Lys-164' monoubiquitination of PCNA, thereby being involved in PCNA-dependent translesion DNA synthesis (PubMed:16949367). May play a role in the regulation of the circadian clock (By similarity).
Member: F-box/LRR-repeat protein 15, gene fbxl15, UniProt Q5XGC0
  Location: Cytoplasm
  Function: Substrate recognition component of a SCF (SKP1-CUL1-F-box protein) E3 ubiquitin-protein ligase complex which mediates the ubiquitination and subsequent proteasomal degradation of target proteins. Acts as a positive regulator of the BMP signaling pathway. Required for dorsal/ventral pattern formation (By similarity).
Member: F-box/LRR-repeat protein 5, gene fbxl5, UniProt Q5XGI3
  Cofactors: [2Fe-2S] cluster
  Location: Cytoplasm, perinuclear region. Nucleus
  Function: Component of some SCF (SKP1-cullin-F-box) protein ligase complex that plays a central role in iron homeostasis by promoting the ubiquitination and subsequent degradation of ireb2/irp2. Upon high iron and oxygen level, it specifically recognizes and binds ireb2/irp2, promoting its ubiquitination and degradation by the proteasome (By similarity).
Member: F-box only protein 31, gene fbxo31, UniProt Q0D2D2
  Location: Cytoplasm
  Function: Substrate-recognition component of the SCF(FBXO31) protein ligase complex, which specifically mediates the ubiquitination of proteins amidated at their C-terminus in response to oxidative stress, leading to their degradation by the proteasome. Fbxo31 specifically recognizes and binds C-terminal peptides bearing an amide: C-terminal amidation in response to oxidative stress takes place following protein fragmentation. The SCF(FBXO31) also plays a role in G1 arrest following DNA damage by mediating ubiquitination of phosphorylated cyclin-D1 (ccnd1), promoting its degradation by the proteasome, resulting in G1 arrest (By similarity). The SCF(FBXO31) complex is however not a major regulator of ccnd1 stability during the G1/S transition (By similarity).
  Evidence for the pathway: by similarity
Member: F-box/SPRY domain-containing protein 1, gene fbxo45, UniProt B4F739
Member: F-box only protein 5, gene fbxo5, UniProt Q28GK6
  Location: Nucleus. Cytoplasm. Cytoplasm, cytoskeleton, spindle. Cytoplasm, cytoskeleton, microtubule organizing center, centrosome
  Function: Regulates progression through early mitosis by inhibiting the anaphase promoting complex/cyclosome (APC). Binds to the APC activators cdc20 to prevent APC activation. Can also bind directly to the APC to inhibit substrate-binding. Required to arrest unfertilized eggs at metaphase of meiosis II, by preventing their release from metaphase of meiosis II, through inhibition of APC-dependent cyclin B destruction leading to stabilization of cyclin B-cdk1 complex activity.
Member: F-box only protein 9, gene fbxo9, UniProt F6Y9J3
  Location: Cytoplasm
  Function: Substrate recognition component of a SCF (SKP1-CUL1-F-box protein) E3 ubiquitin-protein ligase complex which mediates the ubiquitination and subsequent proteasomal degradation of target proteins and acts as a regulator of mTOR signaling.
Member: E3 ubiquitin-protein ligase HACE1, gene hace1, UniProt Q28BK1, EC 2.3.2.26
  S-ubiquitinyl-[E2 ubiquitin-conjugating enzyme]-L-cysteine + [acceptor protein]-L-lysine = [E2 ubiquitin-conjugating enzyme]-L-cysteine + N(6)-ubiquitinyl-[acceptor protein]-L-lysine.
  Location: Golgi apparatus, Golgi stack membrane. Cytoplasm. Endoplasmic reticulum
  Function: E3 ubiquitin-protein ligase involved in Golgi membrane fusion and regulation of small GTPases. Acts as a regulator of Golgi membrane dynamics during the cell cycle: recruited to Golgi membrane by Rab proteins and regulates postmitotic Golgi membrane fusion. Acts by mediating ubiquitination during mitotic Golgi disassembly, ubiquitination serving as a signal for Golgi reassembly later, after cell division.
  Evidence for the pathway: by similarity
Member: Kelch domain-containing protein 10, gene klhdc10, UniProt Q28DE7
  Function: Substrate-recognition component of a Cul2-RING (CRL2) E3 ubiquitin-protein ligase complex of the DesCEND (destruction via C-end degrons) pathway, which recognizes a C-degron located at the extreme C terminus of target proteins, leading to their ubiquitination and degradation. The C-degron recognized by the DesCEND pathway is usually a motif of less than ten residues and can be present in full-length proteins, truncated proteins or proteolytically cleaved forms. The CRL2(KLHDC10) complex specifically recognizes proteins with a proline-glycine (Pro-Gly) or an alanine tail (CAT tail) at the C-terminus, leading to their ubiquitination and degradation. The CRL2(KLHDC10) complex is involved in the ribosome-associated quality control (RQC) pathway, which mediates the extraction of incompletely synthesized nascent chains from stalled ribosomes: CRL2(KLHDC10) acts downstream of NEMF and recognizes CAT tails associated with stalled nascent chains, leading to their ubiquitination and degradation.
  Evidence for the pathway: by similarity
Member: Kelch-like protein 22, gene klhl22, UniProt Q08CY1
  Location: Cytoplasm, cytosol. Cytoplasm, cytoskeleton, microtubule organizing center, centrosome. Cytoplasm, cytoskeleton, spindle. Nucleus. Lysosome
  Function: Substrate-specific adapter of a BCR (BTB-CUL3-RBX1) E3 ubiquitin ligase complex. The BCR(KLHL22) ubiquitin ligase complex could mediate the monoubiquitination of PLK1 and regulate its activity in spindle assembly checkpoint (SAC) and chromosome segregation. The BCR(KLHL22) ubiquitin ligase complex may also be responsible for the ubiquitin-dependent proteasomal degradation of DEPDC5 and the activation of the TORC1 pathway.
  Evidence for the pathway: by similarity
Member: Kelch-like protein 25, gene klhl25, UniProt Q0D2A9
  Function: Substrate-specific adapter of a BCR (BTB-CUL3-RBX1) E3 ubiquitin ligase complex involved in various processes, such as translation homeostasis and lipid synthesis. The BCR(KLHL25) ubiquitin ligase complex acts by mediating ubiquitination of hypophosphorylated eif4ebp1 (4E-BP1): ubiquitination and subsequent degradation of hypophosphorylated EIF4EBP1 (4E-BP1) probably serves as a homeostatic mechanism to maintain translation and prevent eIF4E inhibition when eIF4E levels are low. The BCR(KLHL25) complex also acts as a regulator of lipid synthesis by mediating ubiquitination and degradation of ACLY, thereby inhibiting lipid synthesis.
  Evidence for the pathway: by similarity
Member: Leucine-rich repeat-containing protein 58, gene lrrc58, UniProt A4IHG1
  Function: Substrate-recognition component of a cullin-5-RING E3 ubiquitin-protein ligase complex (ECS complex, also named CRL5 complex), which mediates the ubiquitination and subsequent proteasomal degradation of target proteins, such as CDO1. The ECS(LRRC58) complex acts as a regulator of cysteine catabolism by mediating ubiquitination and degradation of CDO1, the rate-limiting enzyme of the cysteine catabolic process to taurine. L-cysteine abundance regulates ECS(LRRC58)-mediated ubiquitination of CDO1: the complex promotes ubiquitination and degradation of CDO1 in presence of high level of cysteine, but not when cysteine abundance is low.
  Evidence for the pathway: by similarity
Member: E3 ubiquitin-protein ligase listerin, gene ltn1, UniProt A0JM49, EC 2.3.2.27
  S-ubiquitinyl-[E2 ubiquitin-conjugating enzyme]-L-cysteine + [acceptor protein]-L-lysine = [E2 ubiquitin-conjugating enzyme]-L-cysteine + N(6)-ubiquitinyl-[acceptor protein]-L-lysine.
  Location: Cytoplasm, cytosol
  Evidence for the pathway: by similarity
Member: E3 ubiquitin-protein ligase MARCHF2, gene marchf2, UniProt Q28EX7, EC 2.3.2.27
  S-ubiquitinyl-[E2 ubiquitin-conjugating enzyme]-L-cysteine + [acceptor protein]-L-lysine = [E2 ubiquitin-conjugating enzyme]-L-cysteine + N(6)-ubiquitinyl-[acceptor protein]-L-lysine.
  Location: Endoplasmic reticulum membrane; Multi-pass membrane protein. Lysosome membrane; Multi-pass membrane protein. Endosome membrane; Multi-pass membrane protein
  Function: E3 ubiquitin-protein ligase which may be involved in endosomal trafficking. E3 ubiquitin ligases accept ubiquitin from an E2 ubiquitin-conjugating enzyme in the form of a thioester and then directly transfer the ubiquitin to targeted substrates.
Member: E3 ubiquitin-protein ligase MARCHF3, gene marchf3, UniProt Q68FA7, EC 2.3.2.27
  S-ubiquitinyl-[E2 ubiquitin-conjugating enzyme]-L-cysteine + [acceptor protein]-L-lysine = [E2 ubiquitin-conjugating enzyme]-L-cysteine + N(6)-ubiquitinyl-[acceptor protein]-L-lysine.
  Location: Cytoplasmic vesicle membrane; Multi-pass membrane protein. Early endosome membrane; Multi-pass membrane protein
  Function: E3 ubiquitin-protein ligase which may be involved in endosomal trafficking. E3 ubiquitin ligases accept ubiquitin from an E2 ubiquitin-conjugating enzyme in the form of a thioester and then directly transfer the ubiquitin to targeted substrates.
Member: E3 ubiquitin-protein ligase MARCHF8, gene marchf8, UniProt Q28IK8, EC 2.3.2.27
  S-ubiquitinyl-[E2 ubiquitin-conjugating enzyme]-L-cysteine + [acceptor protein]-L-lysine = [E2 ubiquitin-conjugating enzyme]-L-cysteine + N(6)-ubiquitinyl-[acceptor protein]-L-lysine.
  Location: Cytoplasmic vesicle membrane; Multi-pass membrane protein. Lysosome membrane; Multi-pass membrane protein. Early endosome membrane; Multi-pass membrane protein
